oxalomalate lyase
Rhea reaction RHEA:22032

Enzyme classification: EC 4.1.3.13, oxalomalate lyase
Equation: 3-oxalomalate = oxaloacetate + glyoxylate
Left side:
- 3-oxalomalate [3-oxalomalate(3−)]: CHEBI:15593; formula C6H3O8, charge -3; SMILES O=C([O-])C(=O)C(C(=O)[O-])C(O)C(=O)[O-]
Right side:
- oxaloacetate [oxaloacetate(2−)]: CHEBI:16452; formula C4H2O5, charge -2; SMILES O=C([O-])CC(=O)C(=O)[O-]
- glyoxylate: CHEBI:36655; formula C2HO3, charge -1; SMILES O=CC(=O)[O-]
Reaction SMILES (left to right): O=C([O-])C(=O)C(C(=O)[O-])C(O)C(=O)[O-]>>O=C([O-])CC(=O)C(=O)[O-].[H]C(=O)C(=O)[O-]
Status: approved, chemically balanced.
Gene Ontology function: GO:0050204 oxalomalate lyase activity
Cross-references: MetaCyc OXALOMALATE-LYASE-RXN; KEGG R00477

Literature: PMID:6005666
